# acyl-CoA 6-desaturase (Delta-6 desaturase)
KEGG ortholog K10226
Symbol: FADS2
EC: 1.14.19.3

[Reactions catalysed]
Linoleoyl-CoA + 2 Ferrocytochrome b5 + Oxygen + 2 H+ <=> gamma-Linolenoyl-CoA + 2 Ferricytochrome b5 + 2 H2O (R03814)
(9Z,12Z,15Z)-Octadecatrienoic acid + Reduced acceptor + Oxygen <=> Stearidonic acid + Acceptor + 2 H2O (R07861)
(9Z,12Z,15Z)-Octadecatrienoyl-CoA + 2 Ferrocytochrome b5 + Oxygen + 2 H+ <=> (6Z,9Z,12Z,15Z)-Octadecatetraenoyl-CoA + 2 Ferricytochrome b5 + 2 H2O (R07933)
(9Z,12Z,15Z,18Z,21Z)-Tetracosapentaenoyl-CoA + 2 Ferrocytochrome b5 + Oxygen + 2 H+ <=> (6Z,9Z,12Z,15Z,18Z,21Z)-Tetracosahexaenoyl-CoA + 2 Ferricytochrome b5 + 2 H2O (R11110)
(9Z,12Z,15Z,18Z)-Tetracosatetraenoyl-CoA + 2 Ferrocytochrome b5 + Oxygen + 2 H+ <=> (6Z,9Z,12Z,15Z,18Z)-Tetracosapentaenoyl-CoA + 2 Ferricytochrome b5 + 2 H2O (R11111)
Oleoyl-CoA + 2 Ferrocytochrome b5 + Oxygen + 2 H+ <=> (6Z,9Z)-Octadecadienoyl-CoA + 2 Ferricytochrome b5 + 2 H2O (R12167)
Icosenoyl-CoA + 2 Ferrocytochrome b5 + Oxygen + 2 H+ <=> (8Z,11Z)-Icosadienoyl-CoA + 2 Ferricytochrome b5 + 2 H2O (R12168)
(11Z,14Z,17Z)-Icosatrienoyl-CoA + 2 Ferrocytochrome b5 + Oxygen + 2 H+ <=> (8Z,11Z,14Z,17Z)-Icosatetraenoyl-CoA + 2 Ferricytochrome b5 + 2 H2O (R12170)
(11Z,14Z)-Icosadienoyl-CoA + 2 Ferrocytochrome b5 + Oxygen + 2 H+ <=> 8,11,14-Eicosatrienoyl-CoA + 2 Ferricytochrome b5 + 2 H2O (R12171)
Palmitoyl-CoA + 2 Ferrocytochrome b5 + Oxygen + 2 H+ <=> Sapienoyl-CoA + 2 Ferricytochrome b5 + 2 H2O (R12172)

[Pathways]
alpha-Linolenic acid metabolism (map00592)
Biosynthesis of unsaturated fatty acids (map01040)
Metabolic pathways (map01100)
Biosynthesis of secondary metabolites (map01110)
Fatty acid metabolism (map01212)
PPAR signaling pathway (map03320)

[Functional classification]
KEGG Orthology (KO) > Brite Hierarchies > Protein families: metabolism > Lipid biosynthesis proteins
Enzymes > 1. Oxidoreductases > 1.14  Acting on paired donors, with incorporation or reduction of molecular oxygen > 1.14.19  With oxidation of a pair of donors resulting in the reduction of O2 to two molecules of water > 1.14.19.3  acyl-CoA 6-desaturase
Lipid biosynthesis proteins > Desaturase > Front-end

[Genes in model organisms]
Homo sapiens (human): FADS2
Mus musculus (house mouse): Fads2
Rattus norvegicus (rat): Fads2
Danio rerio (zebrafish): fads2

[Cross-references]
GO: 0016213

[References]
Cho HP et al. Cloning, expression, and nutritional regulation of the mammalian Delta-6 desaturase. J Biol Chem 274:471-7 (1999) PMID:9867867
